HSD11B1-AS1 (Homo sapiens): relations recorded in Comparative Toxicogenomics Database

HSD11B1-AS1 is affected by S-(1,2-dichlorovinyl)-L-cysteine [PMID 35811015]; benzo[a]pyrene [PMID 32234424].